MNXR167314: glycerol-3-phosphate 1-O-acyltransferase

Reaction: 1-(5Z,8Z,11Z,14Z-eicosatetraenoyl)-sn-glycero-3-phosphate (MNXM1103760) + CoA (MNXM727276) = (5Z,8Z,11Z,14Z)-eicosatetraenoyl-CoA (MNXM1104493) + sn-glycerol 3-phosphate (MNXM66)
Mass and charge balanced.
EC numbers: 2.3.1.15 (glycerol-3-phosphate 1-O-acyltransferase)

The same reaction in each source database:
- MetaCyc RXN-20513: arachidonoyl-CoA + sn-glycerol 3-phosphate => 1-arachidinoyl-sn-glycerol 3-phosphate + coenzyme A
- Rhea 37463: (5Z,8Z,11Z,14Z)-eicosatetraenoyl-CoA + sn-glycerol 3-phosphate = 1-(5Z,8Z,11Z,14Z-eicosatetraenoyl)-sn-glycero-3-phosphate + CoA
